Reaction: dATP:D-fructose 6-phosphotransferase
KEGG reaction R01140

## Equation
dATP + D-Fructose <=> dADP + D-Fructose 6-phosphate

## Compounds
D-Fructose 6-phosphate (C00085, C6H13O9P)
D-Fructose (C00095, C6H12O6)
dATP (C00131, C10H16N5O12P3)
dADP (C00206, C10H15N5O9P2)

## Substrate-product pairs
dATP / dADP (RC00002)
D-Fructose 6-phosphate / D-Fructose (RC00017)

## Enzymes
hexokinase (EC 2.7.1.1)
